Olfr1513 (MGI:MGI:3031347)
GO-CAM causal activity model. Organism: Mus musculus.

Annotated activities:
- Or10g3b acts causally upstream of or within G protein-coupled receptor signaling pathway [PMID 14611657]
- Or10g3b acts causally upstream of or within sensory perception of smell [PMID 14611657]
- Or10g3b has olfactory receptor activity [PMID 14611657]
Other statements:
- Or10g3b (located in membrane) [PMID 14611657]